Protein: NR2F6 (nuclear receptor subfamily 2 group F member 6)
Species: Homo sapiens
Database: PhosphoSitePlus regulatory sites
Protein type: DNA-binding; Nuclear receptor
UniProt: P10588

Modified sites with a known effect (1):
- S83 phosphorylation: CKSFFKRsIRRNLSY | domain zf-C4 | process: transcription, induced | other binding: DNA (disrupted) | PMID 18701084
